A compound

## Properties
Formula: C40H56O3
Exact mass: 584.4229
Mol weight: 584.87

## Reactions
Antheraxanthin <=> this compound (R07321, EC 5.3.99.8)

## Pathways
Carotenoid biosynthesis (map00906)
Biosynthesis of secondary metabolites (map01110)

## Classification
Lipids > PR  Prenol lipids > PR01 Isoprenoids > PR0107 C40 isoprenoids (tetraterpenes)
Phytochemical compounds > Terpenoids > Carotenoids and apocarotenoids > Carotenoids

Name of this compound: Capsanthin
KEGG compound C08584

## Cross-references
CAS: 465-42-9
PubChem: 10777
ChEBI: 3375
LIPIDMAPS: LMPR01070265
KNApSAcK: C00003763
NIKKAJI: J5.891B
